Curated chemical-gene interactions, Comparative Toxicogenomics Database
Organism: Homo sapiens

The compound results in increased expression of mRNA:
- CYP2E1, IL1B, MMP2, MMP9, TNF, VIM (PMID 34170130)
- ACAT2, HMGCR, HMGCS1, LSS, MSMO1 (PMID 36291160)
- ALDH3A1, CYP1B1, CYP2B6, CYP3A4, SNAI1 (PMID 30293151)
- ABCB1, CYP1A1, CYP1A2 (PMID 19409404)
- AKR1B10, INSIG1 (PMID 30989312)
- ANXA10, S100P (PMID 32194361)

The compound results in decreased expression of mRNA:
- ABCB11, ABCC3, ABCG5, CYP8B1, SLC10A1, SLC51A, SLCO1B1 (PMID 36291160)
- MIR1246, MIR20B, MIR363, MIR574 (PMID 23159985)
- ARG1, CYP7A1, G6PC1 (PMID 32194361)
- ACOX2, NR1I3 (PMID 33575850)
- GPD1, SREBF1 (PMID 30989312)
- CDH1 (PMID 34170130)
- CGREF1 (PMID 30293151)

The compound results in decreased activity of protein:
- ABCB1 (PMID 21783720)
- ABCB11 (PMID 36291160)
- CYP19A1 (PMID 16996190)
- CYP3A4 (PMID 29420809)
- CYP51A1 (PMID 16989930)

The compound results in increased expression of protein:
- CYP1A1, S100P (PMID 32194361)
- SNAI1, VIM (PMID 34170130)
- CYP3A4 (PMID 34273450)

The compound results in increased activity of protein:
- NR1H4, NR1I3 (PMID 36291160)
- CYP1A2 (PMID 30458266)
- NR1I2 (PMID 16565514)
- RARA (PMID 20143881)

The compound results in decreased expression of protein:
- CDH1 (PMID 34170130)
- CYP2C19 (PMID 32194361)

The compound results in increased localization of protein:
- SMAD2, SMAD3 (PMID 34170130)

Interactions in context:
- Diazinon promotes the reaction [the compound inhibits the reaction [ABCB1 protein results in increased transport of calcein AM]] (PMID 21783720)
- Diazinon promotes the reaction [the compound results in decreased activity of ABCB1 protein] (PMID 21783720)
- Endosulfan promotes the reaction [the compound inhibits the reaction [ABCB1 protein results in increased transport of calcein AM]] (PMID 21783720)
- Endosulfan promotes the reaction [the compound results in decreased activity of ABCB1 protein] (PMID 21783720)
- phosalone inhibits the reaction [the compound inhibits the reaction [ABCB1 protein results in increased transport of calcein AM]] (PMID 21783720)
- phosalone inhibits the reaction [the compound results in decreased activity of ABCB1 protein] (PMID 21783720)
- the compound inhibits the reaction [ABCB1 protein results in decreased susceptibility to Paclitaxel] (PMID 25268938)
- the compound inhibits the reaction [ABCB1 protein results in increased transport of calcein AM] (PMID 21783720)
- the compound inhibits the reaction [ABCB1 protein results in increased transport of quinidinium] (PMID 25268938)
- the compound inhibits the reaction [phosalone inhibits the reaction [ABCB1 protein results in increased transport of calcein AM]] (PMID 21783720)
- the compound inhibits the reaction [phosalone results in decreased activity of ABCB1 protein] (PMID 21783720)
- the compound metabolite affects the reaction [ABCB1 protein results in increased transport of quinidinium] (PMID 25268938)
- the compound promotes the reaction [Endosulfan inhibits the reaction [ABCB1 protein results in increased transport of calcein AM]] (PMID 21783720)
- the compound promotes the reaction [Endosulfan results in decreased activity of ABCB1 protein] (PMID 21783720)
- the compound promotes the reaction [Verapamil inhibits the reaction [ABCB1 protein results in increased transport of calcein AM]] (PMID 21783720)
- the compound promotes the reaction [Verapamil results in decreased activity of ABCB1 protein] (PMID 21783720)
- Verapamil promotes the reaction [the compound inhibits the reaction [ABCB1 protein results in increased transport of calcein AM]] (PMID 21783720)
- Verapamil promotes the reaction [the compound results in decreased activity of ABCB1 protein] (PMID 21783720)
- tebuconazole promotes the reaction [the compound results in decreased expression of ABCB11 mRNA] (PMID 36291160)
- [the compound co-treated with tebuconazole] results in decreased expression of ACOX1 mRNA (PMID 30989312)
- [the compound co-treated with fludioxonil] results in decreased expression of ACOX2 mRNA (PMID 33575850)
- AHR protein affects the reaction [the compound results in increased expression of CYP1A1 mRNA] (PMID 30293151)
- AHR protein affects the reaction [the compound results in increased expression of CYP1A2 mRNA] (PMID 30293151)
- the compound inhibits the reaction [Tetrachlorodibenzodioxin results in increased activity of AHR protein] (PMID 25684042)
- [the compound co-treated with tebuconazole] results in increased expression of AKR1B10 mRNA (PMID 30989312)
- [bitertanol co-treated with the compound co-treated with cypermethrin] inhibits the reaction [Dihydrotestosterone binds to and results in increased activity of AR protein] (PMID 23871939)
- Dihydrotestosterone inhibits the reaction [the compound results in increased activity of AR protein] (PMID 15064155)
- [the compound co-treated with prochloraz co-treated with tebuconazole] inhibits the reaction [Dihydrotestosterone results in increased activity of AR protein] (PMID 26602169)
- [the compound co-treated with prochloraz] inhibits the reaction [Dihydrotestosterone results in increased activity of AR protein] (PMID 26602169)
- the compound inhibits the reaction [[6-fluorotestosterone co-treated with Norgestrel] binds to and results in increased activity of AR protein] (PMID 33049310)
- the compound inhibits the reaction [Dihydrotestosterone binds to and results in increased activity of AR protein] (PMID 23871939)
- the compound inhibits the reaction [Dihydrotestosterone results in increased activity of AR protein] (PMID 26602169, 28728110)
- the compound inhibits the reaction [Metribolone binds to and results in increased activity of AR protein] (PMID 23871939)
- the compound inhibits the reaction [Metribolone results in increased activity of AR protein] (PMID 18324785)
- [terbutylazine co-treated with bitertanol co-treated with the compound co-treated with cypermethrin co-treated with Malathion] inhibits the reaction [Dihydrotestosterone binds to and results in increased activity of AR protein] (PMID 23871939)
- [terbutylazine co-treated with bitertanol co-treated with the compound co-treated with cypermethrin co-treated with Malathion] results in decreased activity of AR protein (PMID 23871939)
- [the compound co-treated with tebuconazole] results in decreased expression of CD36 mRNA (PMID 30989312)
- 2-methyl-2H-pyrazole-3-carboxylic acid (2-methyl-4-o-tolylazophenyl)amide inhibits the reaction [the compound results in increased expression of CYP1A mRNA] (PMID 30293151)
- 2-methyl-2H-pyrazole-3-carboxylic acid (2-methyl-4-o-tolylazophenyl)amide inhibits the reaction [the compound results in increased expression of CYP1A1 mRNA] (PMID 30293151)
- [the compound co-treated with benzo(b)fluoranthene] results in increased expression of CYP1A1 mRNA (PMID 30293151)
- [the compound co-treated with fludioxonil] results in increased expression of CYP1A1 mRNA (PMID 33575850)
- [the compound co-treated with tebuconazole] results in increased expression of CYP1A1 mRNA (PMID 30458266)
- the compound inhibits the reaction [Tetrachlorodibenzodioxin results in increased activity of CYP1A1 protein] (PMID 19070657)
- the compound results in increased expression of and results in increased activity of CYP1A1 protein (PMID 30293151)
- [the compound co-treated with benzo(b)fluoranthene] results in increased expression of CYP1A2 mRNA (PMID 30293151)
- [the compound co-treated with fludioxonil] results in increased expression of CYP1A2 mRNA (PMID 33575850)
- [the compound co-treated with tebuconazole] results in increased activity of CYP1A2 protein (PMID 30458266)
- [the compound co-treated with tebuconazole] results in increased expression of CYP1A2 mRNA (PMID 30458266)
- [the compound co-treated with fludioxonil] results in increased expression of CYP2B6 mRNA (PMID 33575850)
- [Amiodarone co-treated with Benzoic Acid co-treated with cyproconazole co-treated with flusilazole co-treated with enilconazole co-treated with prochloraz co-treated with the compound co-treated with tebuconazole] results in increased expression of CYP3A4 protein (PMID 34273450)
- [the compound results in increased activity of NR1I2 protein] which results in increased expression of CYP3A4 mRNA (PMID 29420809)
- the compound binds to and results in increased activity of ESR1 protein (PMID 33049310)
- the compound binds to and results in increased activity of ESR2 protein (PMID 33049310)
- [the compound co-treated with tebuconazole] results in increased expression of FASN mRNA (PMID 30989312)
- [the compound co-treated with tebuconazole] results in increased expression of GPD1 mRNA (PMID 30989312)
- [the compound co-treated with tebuconazole] results in increased expression of INSIG1 mRNA (PMID 30989312)
- [the compound co-treated with tebuconazole] results in increased expression of MLXIPL mRNA (PMID 30989312)
- the compound binds to and results in increased activity of NR1I2 protein (PMID 21115097, 33049310)
- the compound binds to and results in increased activity of NR1I3 protein (PMID 29420809)
- [the compound co-treated with fludioxonil] results in decreased expression of NR1I3 mRNA (PMID 33575850)
- the compound binds to and results in increased activity of PPARG protein (PMID 33049310)
- 4-(5-benzo(1,3)dioxol-5-yl-4-pyridin-2-yl-1H-imidazol-2-yl)benzamide inhibits the reaction [the compound results in increased expression of SNAI1 protein] (PMID 34170130)
- Acetylcysteine inhibits the reaction [the compound results in increased expression of SNAI1 protein] (PMID 34170130)
- [the compound co-treated with tebuconazole] results in increased expression of SREBF1 mRNA (PMID 30989312)
- 4-(5-benzo(1,3)dioxol-5-yl-4-pyridin-2-yl-1H-imidazol-2-yl)benzamide inhibits the reaction [the compound results in increased expression of VIM protein] (PMID 34170130)
- Acetylcysteine inhibits the reaction [the compound results in increased expression of VIM protein] (PMID 34170130)

Effects on cell and tissue processes:
- the compound affects androgen receptor signaling pathway, in Cell Line (PMID 39365753)
- [the compound results in decreased activity of ABCB11 protein] which results in decreased bile acid and bile salt transport, in Cell Membrane, HEK293 Cells (PMID 36291160)
- the compound inhibits the reaction [ABCB1 protein inhibits the reaction [Paclitaxel results in decreased cell population proliferation]], in 3T3 Cells (PMID 25268938)
- the compound results in decreased estrogen biosynthetic process, in Adrenal Cortex, Cell Line, Tumor (PMID 20132345)
- [tebuconazole co-treated with the compound co-treated with epoxiconazole] results in decreased estrogen biosynthetic process, in Adrenal Cortex, Cell Line, Tumor (PMID 20132345)
- the compound affects intracellular estrogen receptor signaling pathway, in Cell Line (PMID 39365753)
- the compound results in increased negative regulation of membrane potential, in Cell Membrane, Hepatocytes, Cell Line (PMID 36291160)
- the compound results in increased positive regulation of reactive oxygen species biosynthetic process, in Hep G2 Cells (PMID 34170130)
- the compound results in decreased testosterone biosynthetic process, in Adrenal Cortex, Cell Line, Tumor (PMID 20132345)
- [tebuconazole co-treated with the compound co-treated with epoxiconazole] results in decreased testosterone biosynthetic process, in Adrenal Cortex, Cell Line, Tumor (PMID 20132345)
- NR1I2 protein affects the reaction [the compound results in increased triglyceride biosynthetic process], in Hepatocytes, Cell Line (PMID 30989312)
- NR1I3 protein affects the reaction [[the compound co-treated with tebuconazole] results in increased triglyceride biosynthetic process], in Hepatocytes, Cell Line (PMID 30989312)
- [the compound co-treated with tebuconazole] results in increased triglyceride biosynthetic process, in Hepatocytes, Cell Line (PMID 30989312)
- the compound results in increased triglyceride biosynthetic process, in Hepatocytes, Cell Line (PMID 30989312)
- [Amiodarone co-treated with Benzoic Acid co-treated with cyproconazole co-treated with flusilazole co-treated with enilconazole co-treated with prochloraz co-treated with the compound co-treated with tebuconazole] affects triglyceride metabolic process, in Liver, Cell Line, Tumor (PMID 34273450)
- [[Amiodarone co-treated with Benzoic Acid co-treated with cyproconazole co-treated with flusilazole co-treated with enilconazole co-treated with prochloraz co-treated with the compound co-treated with tebuconazole] affects triglyceride metabolic process] which results in increased abundance of Triglycerides, in Liver, Cell Line, Tumor (PMID 34273450)
- fludioxonil promotes the reaction [[the compound affects triglyceride metabolic process] which results in increased abundance of Triglycerides], in Liver, Cell Line (PMID 33575850)
- the compound affects triglyceride metabolic process, in Liver, Cell Line, Tumor (PMID 32810590, 34273450)
- the compound affects triglyceride metabolic process, in Liver, Cell Line (PMID 33575850)
- [the compound affects triglyceride metabolic process] which results in increased abundance of Triglycerides, in Liver, Cell Line, Tumor (PMID 32810590, 34273450)
- [the compound affects triglyceride metabolic process] which results in increased abundance of Triglycerides, in Liver, Cell Line (PMID 33575850)
- tebuconazole promotes the reaction [[the compound affects triglyceride metabolic process] which results in increased abundance of Triglycerides], in Liver, Cell Line (PMID 33575850)

Compound: propiconazole (MeSH C045950)
